Diisohexadecanoylphosphatidylglycerol (cpd15727) in ModelSEED biochemistry

formula C38H74O10P, charge -1, mass 721.0

Formed in:
- H2O + Diisohexadecanoylphosphatidylglycerophosphate <=> Phosphate + H+ + Diisohexadecanoylphosphatidylglycerol (rxn10270, EC 3.1.3.27)
Consumed in:
- 0.01816 phosphatidylethanolamine ditetradecanoyl + 0.07327 phosphatidylethanolamine dihexadecanoyl + 0.02483 phosphatidylethanolamine dioctadecanoyl + 0.005699 Phosphatidylglycerol ditetradecanoyl + 0.02308 Phosphatidylglycerol dihexadecanoyl + 0.007846 Phosphatidylglycerol dioctadecanoyl + 0.05369 Diisoheptadecanoylphosphatidylethanolamine + 0.1262 Dianteisoheptadecanoylphosphatidylethanolamine + 0.008684 Diisotetradecanoylphosphatidylethanolamine + 0.1459 Diisopentadecanoylphosphatidylethanolamine + 0.2473 Dianteisopentadecanoylphosphatidylethanolamine + 0.0341 Diisohexadecanoylphosphatidylethanolamine + 0.008709 Triglucosyl-1,2 dipalmitoylglycerol + 0.002095 Triglucosyl-1,2 dimyristoylglycerol + 0.003029 Triglucosyl-1,2 distearoylglycerol + 0.006468 Triglucosyl-1,2 diisoheptadecanoylglycerol + 0.0152 Triglucosyl-1,2 dianteisoheptadecanoylglycerol + 0.001002 Triglucosyl-1,2 diisotetradecanoylglycerol + 0.0171 Triglucosyl-1,2 diisopentadecanoylglycerol + 0.02897 Triglucosyl-1,2 dianteisopentadecanoylglycerol + 0.004053 Triglucosyl-1,2 diisohexadecanoylglycerol + 0.01694 Diisoheptadecanoylphosphatidylglycerol + 0.03982 Dianteisoheptadecanoylphosphatidylglycerol + 0.002726 Diisotetradecanoylphosphatidylglycerol + 0.04589 Diisopentadecanoylphosphatidylglycerol + 0.07776 Dianteisopentadecanoylphosphatidylglycerol + 0.01074 Diisohexadecanoylphosphatidylglycerol + 0.01447 Diglucosyl-1,2 dipalmitoylglycerol + 0.003517 Diglucosyl-1,2 dimyristoylglycerol + 0.004989 Diglucosyl-1,2 distearoylglycerol + 0.0107 Diglucosyl-1,2 diisoheptadecanoylglycerol + 0.02515 Diglucosyl-1,2 dianteisoheptadecanoylglycerol + 0.001682 Diglucosyl-1,2 diisotetradecanoylglycerol + 0.02855 Diglucosyl-1,2 diisopentadecanoylglycerol + 0.04838 Diglucosyl-1,2 dianteisopentadecanoylglycerol + 0.006735 Diglucosyl-1,2 diisohexadecanoylglycerol + 0.01119 Monoglucosyl-1,2 dipalmitoylglycerol + 0.00276 Monoglucosyl-1,2 dimyristoylglycerol + 0.003807 Monoglucosyl-1,2 distearoylglycerol + 0.008216 Monoglucosyl-1,2 diisoheptadecanoylglycerol + 0.01931 Monoglucosyl-1,2 dianteisoheptadecanoylglycerol + 0.00132 Monoglucosyl-1,2 diisotetradecanoylglycerol + 0.02224 Monoglucosyl-1,2 diisopentadecanoylglycerol + 0.03768 Monoglucosyl-1,2 dianteisopentadecanoylglycerol + 0.005208 Monoglucosyl-1,2 diisohexadecanoylglycerol + 0.002845 Palmitoyllysylphophatidylglycerol + 0.0006934 Myristoyllysylphophatidylglycerol + 0.0009777 Stearoyllysylphophatidylglycerol + 0.0021 Isoheptadecanoyllysylphophatidylglycerol + 0.004935 Anteisoheptadecanoyllysylphophatidylglycerol + 0.0003316 Isotetradecanoyllysylphophatidylglycerol + 0.005621 Isopentadecanoyllysylphophatidylglycerol + 0.009523 Anteisopentadecanoyllysylphophatidylglycerol + 0.001324 Isohexadecanoyllysylphophatidylglycerol + 0.0005977 Palmitoylcardiolipin (B. subtilis) + 0.0001484 Myristoylcardiolipin (B. subtilis) + 0.0002022 Stearoylcardiolipin (B. subtilis) + 0.0004375 Isoheptadecanoylcardiolipin (B. subtilis) + 0.001028 Anteisoheptadecanoylcardiolipin (B. subtilis) + 0.001192 Isopentadecanoylcardiolipin (B. subtilis) + 0.002019 Anteisopentadecanoylcardiolipin (B. subtilis) + 0.0002781 Isohexadecanoylcardiolipin (B. subtilis) <=> Lipid composition of B. subtilis (rxn10201)
- ATP + L-Lysine + Diisohexadecanoylphosphatidylglycerol <=> PPi + AMP + Isohexadecanoyllysylphophatidylglycerol (rxn10333)
- 2 Diisohexadecanoylphosphatidylglycerol <=> Glycerol + Isohexadecanoylcardiolipin (B. subtilis) (rxn10342)
- 6.06e-05 phosphatidylethanolamine ditetradecanoyl + 5.57e-05 phosphatidylethanolamine dihexadecanoyl + 5.15e-05 phosphatidylethanolamine dioctadecanoyl + 5.78e-05 Phosphatidylglycerol ditetradecanoyl + 5.33e-05 Phosphatidylglycerol dihexadecanoyl + 4.95e-05 Phosphatidylglycerol dioctadecanoyl + 5.35e-05 Diisoheptadecanoylphosphatidylethanolamine + 5.35e-05 Dianteisoheptadecanoylphosphatidylethanolamine + 6.06e-05 Diisotetradecanoylphosphatidylethanolamine + 5.8e-05 Diisopentadecanoylphosphatidylethanolamine + 5.8e-05 Dianteisopentadecanoylphosphatidylethanolamine + 5.57e-05 Diisohexadecanoylphosphatidylethanolamine + 5.14e-05 Diisoheptadecanoylphosphatidylglycerol + 5.14e-05 Dianteisoheptadecanoylphosphatidylglycerol + 5.78e-05 Diisotetradecanoylphosphatidylglycerol + 5.55e-05 Diisopentadecanoylphosphatidylglycerol + 5.55e-05 Dianteisopentadecanoylphosphatidylglycerol + 5.33e-05 Diisohexadecanoylphosphatidylglycerol + 2.85e-05 Palmitoylcardiolipin (B. subtilis) + 3.11e-05 Myristoylcardiolipin (B. subtilis) + 2.63e-05 Stearoylcardiolipin (B. subtilis) + 2.74e-05 Isoheptadecanoylcardiolipin (B. subtilis) + 2.74e-05 Anteisoheptadecanoylcardiolipin (B. subtilis) + 2.97e-05 Isopentadecanoylcardiolipin (B. subtilis) + 2.97e-05 Anteisopentadecanoylcardiolipin (B. subtilis) + 2.85e-05 Isohexadecanoylcardiolipin (B. subtilis) <=> Generic lipid content (rxn11921)
- 0.0003338 Diisoheptadecanoylphosphatidylglycerol + 0.0003759 Diisotetradecanoylphosphatidylglycerol + 0.0003608 Diisopentadecanoylphosphatidylglycerol + 0.0003467 Diisohexadecanoylphosphatidylglycerol <=> Isobranched phosphatidylglycerol (rxn12469)
- 0.0115188 Phosphatidylglycerol ditetradecanoyl + 0.0466491 Phosphatidylglycerol dihexadecanoyl + 0.0158583 Phosphatidylglycerol dioctadecanoyl + 0.0176025 Triglucosyl-1,2 dipalmitoylglycerol + 0.00423439 Triglucosyl-1,2 dimyristoylglycerol + 0.00612218 Triglucosyl-1,2 distearoylglycerol + 0.0130731 Triglucosyl-1,2 diisoheptadecanoylglycerol + 0.0307221 Triglucosyl-1,2 dianteisoheptadecanoylglycerol + 0.00202523 Triglucosyl-1,2 diisotetradecanoylglycerol + 0.0345623 Triglucosyl-1,2 diisopentadecanoylglycerol + 0.0585539 Triglucosyl-1,2 dianteisopentadecanoylglycerol + 0.00819188 Triglucosyl-1,2 diisohexadecanoylglycerol + 0.0342389 Diisoheptadecanoylphosphatidylglycerol + 0.0804838 Dianteisoheptadecanoylphosphatidylglycerol + 0.00550976 Diisotetradecanoylphosphatidylglycerol + 0.0927524 Diisopentadecanoylphosphatidylglycerol + 0.157168 Dianteisopentadecanoylphosphatidylglycerol + 0.0217076 Diisohexadecanoylphosphatidylglycerol + 0.0292466 Diglucosyl-1,2 dipalmitoylglycerol + 0.00710852 Diglucosyl-1,2 dimyristoylglycerol + 0.0100837 Diglucosyl-1,2 distearoylglycerol + 0.0216267 Diglucosyl-1,2 diisoheptadecanoylglycerol + 0.0508329 Diglucosyl-1,2 dianteisoheptadecanoylglycerol + 0.00339964 Diglucosyl-1,2 diisotetradecanoylglycerol + 0.057705 Diglucosyl-1,2 diisopentadecanoylglycerol + 0.0977851 Diglucosyl-1,2 dianteisopentadecanoylglycerol + 0.0136127 Diglucosyl-1,2 diisohexadecanoylglycerol + 0.0226171 Monoglucosyl-1,2 dipalmitoylglycerol + 0.00557848 Monoglucosyl-1,2 dimyristoylglycerol + 0.00769467 Monoglucosyl-1,2 distearoylglycerol + 0.0166061 Monoglucosyl-1,2 diisoheptadecanoylglycerol + 0.0390292 Monoglucosyl-1,2 dianteisoheptadecanoylglycerol + 0.00266797 Monoglucosyl-1,2 diisotetradecanoylglycerol + 0.0449513 Monoglucosyl-1,2 diisopentadecanoylglycerol + 0.0761584 Monoglucosyl-1,2 dianteisopentadecanoylglycerol + 0.0105264 Monoglucosyl-1,2 diisohexadecanoylglycerol + 0.00575028 Palmitoyllysylphophatidylglycerol + 0.00140149 Myristoyllysylphophatidylglycerol + 0.00197612 Stearoyllysylphophatidylglycerol + 0.0042445 Isoheptadecanoyllysylphophatidylglycerol + 0.00997457 Anteisoheptadecanoyllysylphophatidylglycerol + 0.000670226 Isotetradecanoyllysylphophatidylglycerol + 0.0113611 Isopentadecanoyllysylphophatidylglycerol + 0.0192478 Anteisopentadecanoyllysylphophatidylglycerol + 0.00267606 Isohexadecanoyllysylphophatidylglycerol + 0.00120806 Palmitoylcardiolipin (B. subtilis) + 0.000299945 Myristoylcardiolipin (B. subtilis) + 0.000408685 Stearoylcardiolipin (B. subtilis) + 0.00088427 Isoheptadecanoylcardiolipin (B. subtilis) + 0.00207778 Anteisoheptadecanoylcardiolipin (B. subtilis) + 0.00240926 Isopentadecanoylcardiolipin (B. subtilis) + 0.00408078 Anteisopentadecanoylcardiolipin (B. subtilis) + 0.000562093 Isohexadecanoylcardiolipin (B. subtilis) <=> Lipid composition of B. subtilis (rxn13568)